Kinetic measurements of one enzymatic reaction
SARS-CoV-2: RNA-directed RNA polymerase (EC 2.7.7.48), rep (P0DTD1). Source: Remdesivir is a direct-acting antiviral that inhibits RNA-dependent RNA polymerase from severe acute respiratory syndrome coronavirus 2 with high potency (PMID 32284326).
  - forward direction; rate law Michaelis-Menten; recombinant; pH 8, 30 °C; concentration(CTP) 0 to 0.0001 M, Vmax 0.72 ± 0.023, Vmax/Km(CTP) 1022 ± 177, Km(CTP) 1e-09 ± 8.8e-11 M, concentration(unknown compound) 1e-07 M

Reaction: CTP + RNA <-> Diphosphate + RNA (SABIO-RK)